EC 3.1.4.11: phosphoinositide phospholipase C (BRENDA) (part 6 of 8)
Reaction: 1-phosphatidyl-1D-myo-inositol 4,5-bisphosphate + H2O = 1D-myo-inositol 1,4,5-trisphosphate + diacylglycerol

Suh, P.G.; Park, J.I.; Manzoli, L.; Cocco, L.; Peak, J.C.; Katan, M.; Fukami, K.; Kataoka, T.; Yun, S.; Ryu, S.H. Multiple roles of phosphoinositide-specific phospholipase C isozymes (2008), BMB Rep., 41, 415-434.
Organisms: Mammalia
Protein: 13 mammalian PLC isozymes have been identified
Metals and ions: Ca2+
Source tissue: anterior pituitary (PLC-gamma2 mRNA is expressed in the limited areas of anterior pituitary and cerebellar Purkinje and granule cells); astrocyte (PLC-gamma1 mRNA is widely detected in various tissues. It is abundantly expressed in embryonal cortical structures, neurons, oligodendrocytes and astrocytes); brain (PLC-gamma1, PLC-delta3, PLC-delta1, PLC-delta4 and PLC-eta mRNA is expressed in. PLC-beta3 is found in the brain, liver, and parotid gland); cerebellar Purkinje cell (PLC-gamma2 mRNA is expressed in the limited areas of anterior pituitary and cerebellar Purkinje and granule cells); cerebellum (PLC-beta4 is present at the highest level in the cerebellum and retina); cerebral cortex (PLC-beta1 is highly expressed in the cerebral cortex and hippocampus); colon (PLC-eta mRNA is expressed in colon); embryo (PLC-gamma1); embryo (PLC-gamma1 mRNA is widely detected in various tissues. It is abundantly expressed in embryonal cortical structures, neurons, oligodendrocytes and astrocytes); granule cell (PLC-gamma2 mRNA is expressed in the limited areas of anterior pituitary and cerebellar Purkinje and granule cells); heart (highest expression of PLC-eta detected in heart. PLC-delta3 is present in heart. PLC-delta1 is present in high abundancy in the brain, heart, lung, skeletal muscle and testis); hematopoietic cell (limited expression of PLC-beta2 in hematopoietic cells); hippocampus (PLC-beta1 is highly expressed in the cerebral cortex and hippocampus); kidney (PLC-delta4 mRNA is expressed in various tissues with the highest levels detected selectively in the brain, skeletal muscle, testis and kidney); liver (PLC-beta3 is found in the brain, liver, and parotid gland); lung (PLC-eta mRNA is expressed in lung. PLC-delta1 is present in high abundancy in the brain, heart, lung, skeletal muscle and testis); lymph node (PLC-gamma2); neuron (PLC-gamma1 mRNA is widely detected in various tissues. It is abundantly expressed in embryonal cortical structures, neurons, oligodendrocytes and astrocytes); oligodendrocyte (PLC-gamma1 mRNA is widely detected in various tissues. It is abundantly expressed in embryonal cortical structures, neurons, oligodendrocytes and astrocytes); pancreas (PLC-delta3); parotid gland (PLC-beta3 is found in the brain, liver, and parotid gland); reproductive system (PLC-delta1); retina (PLC-beta4 is present at the highest level in the cerebellum and retina); skeletal muscle (PLC-delta4 mRNA is expressed in skeletal muscle. PLC-delta3 is present in skeletal muscle. PLC-delta1 is present in high abundancy in the brain, heart, lung, skeletal muscle and testis); testis (PLC-delta4 mRNA is expressed in testis. PLC-delta1 is present in high abundancy in the brain, heart, lung, skeletal muscle and testis); thymus (and connective tissue, PLC-delta1)
Names used: phosphoinositide-specific phospholipase C; PLC-beta; PLC-delta; PLC-epsilon; PLC-eta; PLC-gamma; PLC-zeta

Sala, G.; Dituri, F.; Raimondi, C.; Previdi, S.; Maffucci, T.; Mazzoletti, M.; Rossi, C.; Iezzi, M.; Lattanzio, R.; Piantelli, M.; Iacobelli, S.; Broggini, M.; Falasca, M. Phospholipase Cgamma1 is required for metastasis development and progression (2008), Cancer Res., 68, 10187-10196.
Organisms: Homo sapiens
Protein: breast cancer patients
Inhibitors (-): experimental metastasis assays with tetracycline in nude mice show that inducible knockdown of PLCgamma1 strongly inhibits development of MDA-MB-231-derived lung metastasis and reverts metastasis formation
Source tissue: HEK-293T cell; lymph node (metastases); MDA-MB-231 cell (pSuperior 3Mut and pSuperior shPLCgamma1); MDA-MB-435 cell; TSA cell; U-87MG cell
Application: drug development (PLCgamma1 inhibitors may have potential therapeutic applications for the clinical treatment of tumor metastasis)
Names used: phospholipase Cgamma1; PLCgamma1

Panfoli, I.; Burlando, B.; Viarengo, A. Effects of heavy metals on phospholipase C in gill and digestive gland of the marine mussel Mytilus galloprovincialis Lam (2000), Comp. Biochem. Physiol. B, 137B, 391-397.
Organisms: Mytilus galloprovincialis, Mytilus galloprovincialis Lam
Protein: Lam [Mytilus galloprovincialis, Mytilus galloprovincialis Lam]
Substrates and products: 1-phosphatidyl-1D-myo-inositol 4,5-bisphosphate + H2O -> 1D-myo-inositol 1,4,5-trisphosphate + diacylglycerol [Mytilus galloprovincialis, Mytilus galloprovincialis Lam]
Metals and ions: Ca2+ (induction of cell Ca2+ disorders can play a primary role in the occurrence of heavy metal cytotoxic effects) [Mytilus galloprovincialis]
Inhibitors (-): Cu2+ (is effective only after preincubation, suggesting that the effect of the metal may be derived from lipid peroxidation due to Cu2+-induced oxyradical production) [Mytilus galloprovincialis]; Hg2+ (inhibits PLC activity when added directly to the reaction mixture. Toxic effect stronger than that of Cu2+ both in vitro and in vivo, especially for the digestive gland) [Mytilus galloprovincialis]; treatment of mussels with sublethal concentrations of Hg2+ or Cu2+ in vivo produces significant PLC inhibition after 1 or 4 days, respectively. A recovery is reached after 7 days of in vivo metal incubation. Data indicate that in mussel gills and digestive gland heavy metals impair PLC activity, thereby affecting IP3-dependent Ca2+ signaling [Mytilus galloprovincialis]
Specific activity: 0.011 µmol/min/mg (digestive gland) [Mytilus galloprovincialis]; 0.019 µmol/min/mg (mussel gill) [Mytilus galloprovincialis]
Source tissue: digestive gland [Mytilus galloprovincialis]; gill [Mytilus galloprovincialis]; enzyme activity is assayed in tissue homogenates from gills and digestive gland [Mytilus galloprovincialis]

He, H.; Genovese, K.J.; Nisbet, D.J.; Kogut, M.H. Phospholipase C, phosphatidylinositol 3-kinase, and intracellular [Ca(2+)] mediate the activation of chicken HD11 macrophage cells by CpG oligodeoxynucleotide (2008), Dev. Comp. Immunol., 32, 1111-1118.
Organisms: Gallus gallus
Metals and ions: Ca2+
Inhibitors (-): U-73122
Source tissue: HD-11 cell (chicken HD11 macrophage cell)
Names used: phosphatidylinositol -phospholipase C; phospholipase C; PI-PLC

Ichise, H.; Ichise, T.; Ohtani, O.; Yoshida, N. Phospholipase Cgamma2 is necessary for separation of blood and lymphatic vasculature in mice (2009), Development, 136, 191-195.
Organisms: Mus musculus
Protein: Plcg2 (Q8CIH5) (C57BL/6J and CAST/Ei)
Source tissue: bone marrow; lymph vessel; lymphatic endothelial cell; vascular endothelial cell
Variants: null mutation of the Plcgamma2 gene. Mutants exhibit chylous ascites, blood-filled lymphatic vessels in the intestine, heart, diaphragm and skin. Generation of Plcg2/EGFP knock-in mice
Names used: phospholipase Cgamma2; PLCgamma2

Demczuk, A.; Guha, N.; Nguyen, P.H.; Desai, P.; Chang, J.; Guzinska, K.; Rollins, J.; Ghosh, C.C.; Goodwin, L.; Vancura, A. Saccharomyces cerevisiae phospholipase C regulates transcription of Msn2p-dependent stress-responsive genes (2008), Eukaryot. Cell, 7, 967-979.
Organisms: Saccharomyces cerevisiae
Protein: PLC1 (P32383) (CEP A stre, YC17, and TS141, the strains are isogenic to W303)
Metals and ions: Ca2+
Variants: using plc1delta cells
Names used: phosphoinositide-specific phospholipase C; phospholipase C; PLC; Plc1p

Frei, E.; Hofmann, F.; Wegener, J.W. Phospholipase C mediated Ca(2+) signals in murine urinary bladder smooth muscle (2009), Eur. J. Pharmacol., 610, 106-109.
Organisms: Mus musculus
Metals and ions: Ca2+ (PLC/IP3-mediated Ca2+ release after muscarinic receptor stimulation does only account for less than 15% of the overall induced Ca2+ signal and Ca2+-dependent contraction in murine urinary bladder smooth muscle)
Inhibitors (-): U-73122
Source tissue: smooth muscle; urinary bladder
Variants: mice with a defective L-type Cav1.2 Ca2+ channel gene in smooth muscle after treatment with tamoxifen (SMACKO, smooth muscle alpha1c-subunit calcium channel knock out)

Lara, L.S.; Correa, J.S.; Lavelle, A.B.; Lopes, A.G.; Caruso-Neves, C. The angiotensin receptor type 1-Gq protein-phosphatidyl inositol phospholipase Cbeta-protein kinase C pathway is involved in activation of proximal tubule Na+-ATPase activity by angiotensin(1-7) in pig kidneys (2008), Exp. Physiol., 93, 639-647.
Organisms: Sus scrofa
Inhibitors (-): 1-(6-((17beta-3-methoxyestra-1,3,5(10)-trien-17-yl)amino)hexyl)-1H-pyrrole-2,5-dione (U-73122)
Localisation: basolateral plasma membrane
Source tissue: kidney
Names used: PI-PLCbeta

Grubb, D.R.; Vasilevski, O.; Huynh, H.; Woodcock, E.A. The extreme C-terminal region of phospholipase Cbeta1 determines subcellular localization and function; the b splice variant mediates alpha1-adrenergic receptor responses in cardiomyocytes (2008), FASEB J., 22, 2768-2774.
Organisms: Rattus norvegicus
Protein: Plcb1 (P10687) (Sprague-Dawley rats)
Localisation: caveola (PLCbeta1b targets to the sarcolemma and is enriched in caveolae); cytoplasm (PLCbeta1a is localized in the cytoplasm); deletion of 3 amino acids from the C terminus of PLCbeta1b does not alter its sarcolemmal localization, but deletion of the entire unique 31 amino acid sequence causes cytosolic localization. PLCbeta1a expression is lost during postnatal development; sarcolemma (PLCbeta1b targets to the sarcolemma and is enriched in caveolae)
Source tissue: cardiomyocyte; myocyte (neonatal rat ventricular myocyte, NRVM)
Variants: deletion of 3 amino acids from the C terminus of PLCbeta1b does not alter its sarcolemmal localization, but deletion of the entire unique 31 amino acid sequence causes cytosolic localization
Molecular weight: 140000 Da (two splice variants, PLCbeta1a (150 kDa) and PLCbeta1b (140 kDa). Western Blot); 150000 Da (two splice variants, PLCbeta1a (150 kDa) and PLCbeta1b (140 kDa). Western Blot)
Names used: phospholipase Cbeta1; PLCbeta1 (two splice variants, PLCbeta1a and PLCbeta1b)

Ochocka, A.M.; Grden, M.; Sakowicz-Burkiewicz, M.; Szutowicz, A.; Pawelczyk, T. Regulation of phospholipase C-delta1 by ARGHAP6, a GTPase-activating protein for RhoA: possible role for enhanced activity of phospholipase C in hypertension (2008), Int. J. Biochem. Cell Biol., 40, 2264-2273.
Organisms: Homo sapiens
Protein: PLCD1 (P51178)
Substrates and products: 1-phosphatidyl-1D-myo-inositol 4,5-bisphosphate + H2O -> 1D-myo-inositol 1,4,5-trisphosphate + diacylglycerol
Activators (+): ARGHAP6 (a GTPase-activating protein for RhoA. Activates PLC-gamma1 and increases the Vmax of PLC-beta1 and enhances its response to Ca2+ stimulation. ARHGAP6 protein binds to and up-regulates PLC-beta1 both under in vitro and in vivo conditions); spermine
Inhibitors (-): RhoA
KM: 0.0123 mM for 1-phosphatidyl-1D-myo-inositol 4,5-bisphosphate (Vmax 58.8 nmol/min/ml without ARHGAP6 and with spermine); 0.0197 mM for 1-phosphatidyl-1D-myo-inositol 4,5-bisphosphate (Vmax 45.4 nmol/min/ml with ARHGAP6 and without spermine); 0.0232 mM for 1-phosphatidyl-1D-myo-inositol 4,5-bisphosphate (Vmax 52.6 nmol/min/ml with ARHGAP6 and spermine); 0.0391 mM for 1-phosphatidyl-1D-myo-inositol 4,5-bisphosphate (Vmax 5.0 nmol/min/ml without ARHGAP6 and spermine)
Source tissue: blood
Cloning: expression in COS-7 cells
Names used: phospholipase C-delta1

Loreto, C.; Carnazza, M.L.; Cardile, V.; Libra, M.; Lombardo, L.; Malaponte, G.; Martinez, G.; Musumeci, G.; Papa, V.; Cocco, L. Mineral fiber-mediated activation of phosphoinositide-specific phospholipase c in human bronchoalveolar carcinoma-derived alveolar epithelial A549 cells (2009), Int. J. Oncol., 34, 371-376.
Organisms: Homo sapiens
Source tissue: A-549 cell
Names used: phosphoinositide-specific phospholipase C; PLC beta1; PLC gamma1

Chen, Y.; Wang, X.; Di, L.; Fu, G.; Chen, Y.; Bai, L.; Liu, J.; Feng, X.; McDonald, J.M.; Michalek, S.; He, Y.; Yu, M.; Fu, Y.X.; Wen, R.; Wu, H.; Wang, D. Phospholipase Cgamma2 mediates RANKL-stimulated lymph node organogenesis and osteoclastogenesis (2008), J. Biol. Chem., 283, 29593-29601.
Organisms: Mus musculus
Protein: Plcg2 (Q8CIH5) (PLCgamma2-deficient mice)
Natural substrates and products: PLCgamma2 is essential for RANK (Receptor activator of NF-kB) signaling, and its deficiency leads to defective lymph node organogenesis and osteoclast differentiation
Variants: PLCgamma2-/- mice. PLCgamma2-deficient mice display impaired lymph node organogenesis but normal splenic structure and Peyer's patches
Names used: phospholipase Cgamma2; PLCgamma2 (mediates RANKL-stimulated lymph node organogenesis and osteoclastogenesis)

Xu, S.; Huo, J.; Lee, K.G.; Kurosaki, T.; Lam, K.P. Phospholipase C{gamma}2 is critical for dectin-1-mediated Ca2+ flux and cytokine production in dendritic cells (2009), J. Biol. Chem., 284, 7038-7046.
Organisms: Mus musculus, Mus musculus C57BL/6
Protein: C57BL/6 [Mus musculus, Mus musculus C57BL/6]
Metals and ions: Ca2+ [Mus musculus]
Activators (+): the activation of PLCgamma2 is dependent on Syk and Src family kinases [Mus musculus]
Inhibitors (-): U-73122 [Mus musculus]
Localisation: dendrite [Mus musculus]
Variants: plc2-/- mice, in the absence of PLCgamma2, the activation of ERK and JNK MAPKs and the induction of transcription factors AP-1, NFAT, and NF-kB as well as the secretion of cytokines are severely compromised in dendritic cells [Mus musculus]
Names used: phospholipase Cgamma2 [Mus musculus]; PLCgamma1 [Mus musculus]; PLCgamma2 [Mus musculus]

Harita, Y.; Kurihara, H.; Kosako, H.; Tezuka, T.; Sekine, T.; Igarashi, T.; Ohsawa, I.; Ohta, S.; Hattori, S. Phosphorylation of nephrin triggers Ca2+ signaling by recruitment and activation of phospholipase C-[gamma]1 (2009), J. Biol. Chem., 284, 8951-8962.
Organisms: Homo sapiens
Protein: PLCG1 (P19174)
Substrates and products: 1-phosphatidyl-1D-myo-inositol 4,5-bisphosphate + H2O -> 1D-myo-inositol 1,4,5-trisphosphate + diacylglycerol
Metals and ions: Ca2+
Activators (+): recruitment of PLC-gamma1 to nephrin activated PLC-gamma1, as detected by phosphorylation of PLC-gamma1 Tyr-783 and increase in inositol 1,4,5-trisphosphate level
Localisation: PLC-gamma1 is bound to phosphorylated nephrin Tyr-1204, which induces translocation of PLC-gamma1 from cytoplasm to the CD8/Nephrin cluster on the plasma membrane
Source tissue: HEK-293T cell; kidney
Names used: phospholipase C-gamma1; PLC-gamma1 (phospho-nephrin-binding protein)

Hao, J.J.; Liu, Y.; Kruhlak, M.; Debell, K.E.; Rellahan, B.L.; Shaw, S. Phospholipase C-mediated hydrolysis of PIP2 releases ERM proteins from lymphocyte membrane (2009), J. Cell Biol., 184, 451-462.
Organisms: Homo sapiens
Activators (+): activation of PLC is essential for SDF-1-induced ERM (ezrin/radixin/moesin) protein release from cortical membrane and dephosphorylation
Inhibitors (-): SFD-1-mediated inactivation of ERM (ezrin/radixin/moesin) proteins is blocked by phospholipase C inhibitors; U-73122; U-73343
Source tissue: JURKAT cell
Variants: Y783F (PLC construct)
Purification: confirmed by Coomassie blue staining after SDS-PAGE
Names used: PLCgamma1

Follo, M.Y.; Finelli, C.; Clissa, C.; Mongiorgi, S.; Bosi, C.; Martinelli, G.; Baccarani, M.; Manzoli, L.; Martelli, A.M.; Cocco, L. Phosphoinositide-phospholipase C beta1 mono-allelic deletion is associated with myelodysplastic syndromes evolution into acute myeloid leukemia (2009), J. Clin. Oncol., 27, 782-790.
Organisms: Homo sapiens
Protein: PLCG1 (P19174), PLCB4 (Q15147), PLCB1 (Q9NQ66) (PLCG1 (P19174): myelodysplastic syndromes (MDS) patients; PLCB4 (Q15147): myelodysplastic syndromes (MDS) patients; PLCB1 (Q9NQ66): myelodysplastic syndromes (MDS) patients)
Names used: phosphoinositide-phospholipase C; phosphoinositide-phospholipase C beta1; PI-PLCbeta1; PI-PLCbeta4; PI-PLCgamma1

Nelson, C.P.; Nahorski, S.R.; Challiss, R.A. Temporal profiling of changes in phosphatidylinositol 4,5-bisphosphate, inositol 1,4,5-trisphosphate and diacylglycerol allows comprehensive analysis of phospholipase C-initiated signalling in single neurons (2008), J. Neurochem., 107, 602-615.
Organisms: Homo sapiens, Rattus norvegicus
Metals and ions: Ca2+ [Homo sapiens, Rattus norvegicus]
Localisation: cytosol [Homo sapiens, Rattus norvegicus]; plasma membrane [Homo sapiens, Rattus norvegicus]
Source tissue: neuron (hippocampal) [Rattus norvegicus]; SH-SY5Y cell [Homo sapiens]
Names used: PLCdelta1 [Homo sapiens, Rattus norvegicus]

Singal, T.; Dhalla, N.S.; Tappia, P.S. Regulation of c-Fos and c-Jun gene expression by phospholipase C activity in adult cardiomyocytes (2009), Mol. Cell. Biochem., 327, 229-239.
Organisms: Rattus norvegicus
Protein: Plcg1 (P10686), Plcb1 (P10687), Plcd1 (P10688), Plcb3 (Q99JE6)
Substrates and products: 1-phosphatidyl-1D-myo-inositol 4,5-bisphosphate + H2O -> 1D-myo-inositol 1,4,5-trisphosphate + diacylglycerol
Activators (+): norepinephrine increases PLC beta1, beta3, gamma1, and delta1 isozyme gene expression
Inhibitors (-): increases in PLC beta1, beta3, gamma1, and delta1 activities and gene expression in response to norepinephrine are prevented by prazosin, an alpha1-adrenoceptor antagonist; increases in PLC beta1, beta3, gamma1, and delta1 activities and gene expression in response to norepinephrine are prevented by prazosin, an alpha1-adrenoceptor antagonist; increases in PLC beta1, beta3, gamma1, and delta1 activities and gene expression in response to norepinephrine are prevented by prazosin, an alpha1-adrenoceptor antagonist; increases in PLC beta1, beta3, gamma1, and delta1 activities and gene expression in response to norepinephrine are prevented by prazosin, an alpha1-adrenoceptor antagonist; U-73122
Source tissue: cardiomyocyte
Molecular weight: 85000 Da (Western blot analysis); 135000 Da (Western blot analysis); 150000 Da (Western blot analysis)
Names used: phospholipase C; PLC beta1; PLC beta3; PLC delta1; PLC gamma1

Chayakulkeeree, M.; Sorrell, T.C.; Siafakas, A.R.; Wilson, C.F.; Pantarat, N.; Gerik, K.J.; Boadle, R.; Djordjevic, J.T. Role and mechanism of phosphatidylinositol-specific phospholipase C in survival and virulence of Cryptococcus neoformans (2008), Mol. Microbiol., 69, 809-826.
Organisms: Cryptococcus neoformans var. grubii
Protein: PLC1 (B4XX94), PLC2 (B4XX95)
Inhibitors (-): inactive analogue control (U73343) has no antifungal activity against Cryptococcus neoformans; inactive analogue control (U-73343) has no antifungal activity against Cryptococcus neoformans. Deltaplc1 is hypersusceptible to flucytosine, azoles and amphotericin B, but not to caspofungin; U-73122 (PLC inhibitor, inhibits growth of Cryptococcus neoformans; PLC inhibitor, inhibits growth of Cryptococcus neoformans)
Variants: creation of deltaplc1 deletion mutant. Deltaplc1 fails to grow at 37°C and exhibits slightly slower, but similar growth at 25°C and 30°C. PLC1 is essential for high-temperature growth and melanin production. PLC1, but not PLC2, is essential for all of these phenotypes and that the absence of the Plc1 enzyme in deltaplc1 compromises activation of the PKC/MAPK pathway. PLC1 is essential for cell wall integrity; creation of deltaplc2 deletion mutant. PLC2 is not essential for all phenotypes
Names used: phosphatidylinositol-specific phospholipase C; PI-PLC; PLC1; PLC2

Thyagarajan, B.; Benn, B.S.; Christakos, S.; Rohacs, T. Phospholipase C-mediated regulation of transient receptor potential vanilloid 6 channels: implications in active intestinal Ca2+ transport (2009), Mol. Pharmacol., 75, 608-616.
Organisms: Homo sapiens
Substrates and products: phosphatidylinositol 4,5-bisphosphate -> inositol 1,4,5-trisphosphate (demonstration of the role of PLC in Ca2+-induced inactivation of TRPV6)
Metals and ions: Ca2+ (Ca2+ flowing activates phospholipase C leading to the depletion of phosphatidylinositol 4,5-bisphosphate and formation of inositol 1,4,5-trisphosphate in TRPV6-expressing cells)
Inhibitors (-): 1-(6-((17beta-3-methoxyestra-1,3,5(10)-trien-17-yl)amino)hexyl)-1H-pyrrole-2,5-dione (U73122, also inhibits Ca2+-induced inactivation of TRPV6); edelfosine (ET-18-OCH3, also inhibits Ca2+-induced inactivation of TRPV6); inactive analog U73343 also used; U-73122 (PLC inhibitor inhibits Ca2+-induced inactivation of TRPV6 in patch-clamp experiments); U-73343 (inactive analog of U-73122)
Source tissue: HEK-293 cell; intestine (TRPV6-expressing cell)
Application: pharmacology (showing that pharmacological inhibition of PLC enhances intestinal Ca2+ transport. This raises the possibility that pharmacological tools targeting PLC can be used to enhance intestinal Ca2+ absorption. Given the prevalence of osteoporosis, which generally comes with negative Ca2+ balance, PLC can be a clinically relevant pharmacological target in the future)

De Los Santos-Briones, C.; Cardenas, L.; Estrada-Navarrete, G.; Santana, O.; Minero-Garcia, Y.; Quinto, C.; Sanchez, F.; Nissen, P. GTPgammaS antagonizes the mastoparan-induced in vitro activity of PIP-phospholipase C from symbiotic root nodules of Phaseolus vulgaris (2009), Physiol. Plant., 135, 237-245.
Organisms: Phaseolus vulgaris
Reaction and mechanism: 1-phosphatidyl-1D-myo-inositol 4,5-bisphosphate + H2O = 1D-myo-inositol 1,4,5-trisphosphate + diacylglycerol (biochemical relationship between PLC and heterotrimeric G proteins during NFs signaling in legumes)
Substrates and products: 1-phosphatidyl-1D-myo-inositol 4,5-bisphosphate + H2O -> 1D-myo-inositol 1,4,5-trisphosphate + diacylglycerol
Activators (+): mastoparan (activity almost doubled in the presence of 5 microM); assay of the effect of Nod factors on in vitro PLC activity from nodule membrane fractions in the presence of guanosine 5'-[gamma-thio]triphosphate (GTPgammaS) and mastoparan
Inhibitors (-): guanosine 5'-[gamma-thio]triphosphate (activity is downregulated by 1-10 mM guanosine 5'-[gamma-thio]triphosphate); nod factor (activity is decreased by up to 64% in the presence of increasing concentrations of Nod factors); U-73122
Specific activity: 0.027 µmol/min/mg (specific activity of 20-27 nmol/mg/min in membrane fractions of nodules 18-20 days after inoculation with Rhizobium tropici. In the presence of 5 mM mastoparan, PIP2-PLC activity is almost double the basal level)
Source tissue: root hair; root nodule
Names used: phosphatidylinositol 4,5 bisphosphate-phospholipase C; PIP2-phospholipase C; PIP2-PLC

Tasma, I.M.; Brendel, V.; Whitham, S.A.; Bhattacharyya, M.K. Expression and evolution of the phosphoinositide-specific phospholipase C gene family in Arabidopsis thaliana (2008), Plant Physiol. Biochem., 46, 627-637.
Organisms: Arabidopsis thaliana
Protein: PLC1 (Q39032), PLC2 (Q39033), PLC3 (Q56W08), PLC9 (Q6NMA7), PLC6 (Q8GV43), PLC4 (Q944C1), PLC5 (Q944C2), PLC7 (Q9LY51), PLC8 (Q9STZ3) (PLC1 (Q39032): ATPLC1; ecotype Columbia-0; PLC2 (Q39033): ATPLC2; ecotype Columbia-0; PLC3 (Q56W08): ATPLC3; ecotype Columbia-0; PLC9 (Q6NMA7): ATPLC9; ecotype Columbia-0; PLC6 (Q8GV43): ATPLC6; ecotype Columbia-0; PLC4 (Q944C1): ATPLC4; ecotype Columbia-0; PLC5 (Q944C2): ATPLC5; ecotype Columbia-0; PLC7 (Q9LY51): ATPLC7; ecotype Columbia-0; PLC8 (Q9STZ3): ATPLC8; ecotype Columbia-0)
Activators (+): AtPLC is induced in response to salt, abscisic acid, cold and dehydration. Relative expression levels of AtPLC gene family in response to environmental stimuli is shown
Source tissue: flower; leaf; leaf (AtPLC3 expresses to higher transcript levels in leaves and stems as compared to flowers and roots); root; seedling; stem; stem (AtPLC1 is expressed at higher levels in stems than in the other organs); stem (AtPLC7 is expressed at higher levels in stems than in the other organs)
Cloning: nine AtPLC genes, they are induced in response to various environmental stimuli, including cold, salt, nutrients Murashige-Skoog salts, dehydration, and the plant hormone abscisic acid
Names used: AtPLC1 (shown in vitro phosphoinositide-specific phospholipase C activities); AtPLC2 (shown in vitro phosphoinositide-specific phospholipase C activities); AtPLC3 (shown in vitro phosphoinositide-specific phospholipase C activities); AtPLC4 (shown in vitro phosphoinositide-specific phospholipase C activities); AtPLC5 (shown in vitro phosphoinositide-specific phospholipase C activities); AtPLC6 (contain necessary domains for active phosphoinositide-specific phospholipase C and is most likely active); AtPLC7 (contain necessary domains for active phosphoinositide-specific phospholipase C and is most likely active); AtPLC8 (is unlikely to be enzymatically active); AtPLC9 (is unlikely to be enzymatically active); phosphoinositide-specific phospholipase C; PI-PLC

Wang, C.R.; Yang, A.F.; Yue, G.D.; Gao, Q.; Yin, H.Y.; Zhang, J.R. Enhanced expression of phospholipase C 1 (ZmPLC1) improves drought tolerance in transgenic maize (2008), Planta, 227, 1127-1140.
Organisms: Zea mays
Protein: PLC (Q6QJ78) (L. elite inbred line Ye 7922)
Source tissue: leaf; seedling (at three-leaf stage)
Variants: comparison of ZmPLC1 sense transgenic lines, ZmPLC1 antisense transgenic lines, and wild-type line
Names used: phosphatidylinositol-specific phospholipase C; phospholipase C 1; PI-PLC; ZmPLC1 (transgenic maize)

Lee, J.S.; Yoo, H.; Suh, Y.G.; Jung, J.K.; Kim, J. Structure-activity relationship of pentacylic triterpene esters from Uncaria rhynchophylla as inhibitors of phospholipase Cgamma1 (2008), Planta Med., 74, 1481-1487.
Organisms: Homo sapiens, Mus musculus
Substrates and products: 1-phosphatidyl-1D-myo-inositol 4,5-bisphosphate + H2O -> 1D-myo-inositol 1,4,5-trisphosphate + diacylglycerol [Mus musculus, Homo sapiens]
Inhibitors (-): 3beta,27-dihydroxyurs-12-en-28-oic acid [Homo sapiens, Mus musculus]; 3beta,7'-diacetoxy-27- 4-(E)-coumaroyloxyurs-12-en-28-oic acid [Homo sapiens, Mus musculus]; 3beta-4-(E)-coumaroyloxyurs-12-en-28-oic acid [Homo sapiens, Mus musculus]; 3beta-hydroxy-27-(E)-feruloyloxyolea-12-en-28-oic acid [Homo sapiens, Mus musculus]; 3beta-hydroxy-27-(E)-feruloyloxyurs-12-en-28-oic acid [Homo sapiens, Mus musculus]; 3beta-hydroxy-27-(Z)-feruloyloxyolea-12-en-28-oic acid [Homo sapiens, Mus musculus]; 3beta-hydroxy-27-(Z)-feruloyloxyurs-12-en-28-oic acid [Homo sapiens, Mus musculus]; 3beta-hydroxy-27-4-(E)-2'-dihydrocoumaroyloxyurs-12-en-28-oic acid [Homo sapiens, Mus musculus]; 3beta-hydroxy-27-4-(E)-coumaroyloxyolea-12-en-28-oic acid [Homo sapiens, Mus musculus]; 3beta-hydroxy-27-4-(E)-coumaroyloxyurs-12-en-28-oic acid [Homo sapiens, Mus musculus]; 3beta-hydroxy-27-4-(E)-coumaroyloxyurs-12-en-28-oic methyl ester [Homo sapiens, Mus musculus]; 3beta-hydroxy-27-4-(Z)-coumaroyloxyolea-12-en-28-oic acid [Homo sapiens, Mus musculus]; 3beta-hydroxy-27-4-(Z)-coumaroyloxyurs-12-en-28-oic acid [Homo sapiens, Mus musculus]; 3beta-hydroxyurs-12-en-28-oic 4-(E)-coumaroyl ester [Homo sapiens, Mus musculus]; 4-(E)-coumaric acid [Homo sapiens, Mus musculus]; adriamycin [Homo sapiens, Mus musculus]; amentoflavone [Homo sapiens, Mus musculus]
IC50: IC50 value is less than 0.1 microM for adriamycin in in P388 cells, pH 7.0, 37°C [Mus musculus]; IC50 value is less than 0.1 microM for adriamycin in MCF7 cells, pH 7.0, 37°C [Homo sapiens]; the IC50 values for 3beta,7'-diacetoxy-27-4-(E)-coumaroyloxyurs-12-en-28-oic acid, 3beta-hydroxyurs-12-en-28-oic 4-(E)-coumaroyl ester, 3beta,27-dihydroxyurs-12-en-28-oic acid, 3beta-4-(E)-coumaroyloxyurs-12-en-28-oic acid, and 4-(E)-coumaric acidare above 0.250 mM, pH 7.0, 37°C [Homo sapiens]; 0.0001 mM for adriamycin (in HT-1 197 cells, pH 7.0, 37°C) [Homo sapiens]; 0.0004 mM for adriamycin (colony-forming, cytotoxic effects of 3beta-hydroxy-27-4-(E)-coumaroyloxyurs-12-en-28-oic acid on the HCT-15 cell line by the sulforhodamine B (SRB) and colony forming assays, pH 7.0, 37°C) [Homo sapiens]; 0.0007 mM for adriamycin (colony-forming, cytotoxic effects of 3beta-hydroxy-27-4-(E)-coumaroyloxyurs-12-en-28-oic acid on the A549 cell line by the sulforhodamine B (SRB) and colony forming assays, pH 7.0, 37°C) [Homo sapiens]; 0.0008 mM for 3beta-hydroxy-27-4-(E)-coumaroyloxyolea-12-en-28-oic acid (in HCT-15 cells, cytotoxic effects in log phase S, pH 7.0, 37°C) [Homo sapiens]; 0.0008 mM for 3beta-hydroxy-27-4-(E)-coumaroyloxyolea-12-en-28-oic acid (in HCT-15 cells, pH 7.0, 37°C) [Homo sapiens]; 0.0009 mM for 3beta-hydroxy-27-4-(E)-coumaroyloxyurs-12-en-28-oic acid (in MCF7 cells, pH 7.0, 37°C) [Homo sapiens]; 0.0009 mM for 3beta-hydroxy-27-(Z)-feruloyloxyurs-12-en-28-oic acid (in MCF7 cells, pH 7.0, 37°C) [Homo sapiens]; 0.001 mM for 3beta-hydroxy-27-(E)-feruloyloxyolea-12-en-28-oic acid (in A549 cells, pH 7.0, 37°C) [Homo sapiens]; 0.0013 mM for adriamycin (in A549 cells, cytotoxic effects in log phase S, pH 7.0, 37°C) [Homo sapiens]; 0.0013 mM for adriamycin (in A549 cells, pH 7.0, 37°C) [Homo sapiens]; 0.0014 mM for 3beta-hydroxy-27-4-(Z)-coumaroyloxyurs-12-en-28-oic acid (in MCF7 cells, pH 7.0, 37°C) [Homo sapiens]; 0.0017 mM for 3beta-hydroxy-27-4-(Z)-coumaroyloxyolea-12-en-28-oic acid (in HT-1 197 cells, pH 7.0, 37°C) [Homo sapiens]; 0.0018 mM for 3beta-hydroxy-27-(E)-feruloyloxyolea-12-en-28-oic acid (in A549 cells, cytotoxic effects in log phase S, pH 7.0, 37°C) [Homo sapiens]; 0.0019 mM for 3beta-hydroxy-27-4-(E)-coumaroyloxyolea-12-en-28-oic acid (in MCF7 cells, pH 7.0, 37°C) [Homo sapiens]; 0.002 mM for 3beta-hydroxy-27-4-(E)-coumaroyloxyolea-12-en-28-oic acid (in A549 cells, cytotoxic effects in log phase S, pH 7.0, 37°C) [Homo sapiens]; 0.0021 mM for 3beta-hydroxy-27-4-(Z)-coumaroyloxyolea-12-en-28-oic acid (in A549 cells, cytotoxic effects in log phase S, pH 7.0, 37°C) [Homo sapiens]; 0.0021 mM for 3beta-hydroxy-27-(E)-feruloyloxyolea-12-en-28-oic acid (in HCT-15 cells, cytotoxic effects in log phase S, pH 7.0, 37°C) [Homo sapiens]; 0.0021 mM for 3beta-hydroxy-27-(Z)-feruloyloxyolea-12-en-28-oic acid (in HCT-15 cells, cytotoxic effects in log phase S, pH 7.0, 37°C) [Homo sapiens]; 0.0021 mM for 3beta-hydroxy-27-4-(Z)-coumaroyloxyolea-12-en-28-oic acid (in HCT-15 cells, cytotoxic effects in log phase S, pH 7.0, 37°C) [Homo sapiens]; 0.0021 mM for 3beta-hydroxy-27-(E)-feruloyloxyolea-12-en-28-oic acid (in HCT-15 cells, pH 7.0, 37°C) [Homo sapiens]; 0.0021 mM for 3beta-hydroxy-27-(Z)-feruloyloxyolea-12-en-28-oic acid (in HCT-15 cells, pH 7.0, 37°C) [Homo sapiens]; 0.0021 mM for 3beta-hydroxy-27-4-(Z)-coumaroyloxyolea-12-en-28-oic acid (in HCT-15 cells, pH 7.0, 37°C) [Homo sapiens]; 0.0021 mM for 3beta-hydroxy-27-4-(Z)-coumaroyloxyolea-12-en-28-oic acid (in MCF7 cells, pH 7.0, 37°C) [Homo sapiens]; 0.0024 mM for 3beta-hydroxy-27-4-(E)-coumaroyloxyurs-12-en-28-oic acid (in A549 cells, cytotoxic effects in log phase S, pH 7.0, 37°C) [Homo sapiens]; 0.0027 mM for 3beta-hydroxy-27-(Z)-feruloyloxyolea-12-en-28-oic acid (in A549 cells, pH 7.0, 37°C) [Homo sapiens]; 0.0028 mM for 3beta-hydroxy-27-(E)-feruloyloxyurs-12-en-28-oic acid (in A549 cells, cytotoxic effects in log phase S, pH 7.0, 37°C) [Homo sapiens]; 0.0029 mM for 3beta-hydroxy-27-(E)-feruloyloxyurs-12-en-28-oic acid (in HCT-15 cells, cytotoxic effects in log phase S, pH 7.0, 37°C) [Homo sapiens]
IC50: 0.0029 mM for 3beta-hydroxy-27-(E)-feruloyloxyurs-12-en-28-oic acid (in HCT-15 cells, pH 7.0, 37°C) [Homo sapiens]; 0.003 mM for 3beta-hydroxy-27-(E)-feruloyloxyolea-12-en-28-oic acid (in MCF7 cells, pH 7.0, 37°C) [Homo sapiens]; 0.0032 mM for 3beta-hydroxy-27-4-(Z)-coumaroyloxyolea-12-en-28-oic acid (in A549 cells, pH 7.0, 37°C) [Homo sapiens]; 0.0035 mM for 3beta-hydroxy-27-(Z)-feruloyloxyolea-12-en-28-oic acid (in HT-1 197 cells, pH 7.0, 37°C) [Homo sapiens]; 0.0037 mM for 3beta-hydroxy-27-4-(E)-coumaroyloxyolea-12-en-28-oic acid (in HT-1 197 cells, pH 7.0, 37°C) [Homo sapiens]; 0.0038 mM for 3beta-hydroxy-27-4-(E)-coumaroyloxyurs-12-en-28-oic acid (in A549 cells, pH 7.0, 37°C) [Homo sapiens]; 0.0038 mM for 3beta-hydroxy-27-(Z)-feruloyloxyurs-12-en-28-oic acid (in HCT-15 cells, cytotoxic effects in log phase S, pH 7.0, 37°C) [Homo sapiens]; 0.0038 mM for 3beta-hydroxy-27-(Z)-feruloyloxyurs-12-en-28-oic acid (in HCT-15 cells, pH 7.0, 37°C) [Homo sapiens]; 0.004 mM for 3beta-hydroxy-27-(Z)-feruloyloxyolea-12-en-28-oic acid (in MCF7 cells, pH 7.0, 37°C) [Homo sapiens]; 0.0041 mM for 3beta-hydroxy-27-(Z)-feruloyloxyurs-12-en-28-oic acid (in A549 cells, cytotoxic effects in log phase S, pH 7.0, 37°C) [Homo sapiens]; 0.0043 mM for 3beta-hydroxy-27-(Z)-feruloyloxyurs-12-en-28-oic acid (in A549 cells, pH 7.0, 37°C) [Homo sapiens]; 0.0043 mM for 3beta-hydroxy-27-4-(Z)-coumaroyloxyurs-12-en-28-oic acid (in HCT-15 cells, cytotoxic effects in log phase S, pH 7.0, 37°C) [Homo sapiens]; 0.0043 mM for 3beta-hydroxy-27-4-(Z)-coumaroyloxyurs-12-en-28-oic acid (in HCT-15 cells, pH 7.0, 37°C) [Homo sapiens]; 0.0045 mM for 3beta-hydroxy-27-4-(E)-coumaroyloxyurs-12-en-28-oic acid (in HCT-15 cells, cytotoxic effects in log phase S, pH 7.0, 37°C) [Homo sapiens]; 0.0045 mM for 3beta-hydroxy-27-4-(E)-coumaroyloxyurs-12-en-28-oic acid (in HCT-15 cells, pH 7.0, 37°C) [Homo sapiens]; 0.0047 mM for 3beta-hydroxy-27-4-(Z)-coumaroyloxyurs-12-en-28-oic acid (in A549 cells, cytotoxic effects in log phase S, pH 7.0, 37°C) [Homo sapiens]; 0.0051 mM for 3beta-hydroxy-27-4-(E)-coumaroyloxyurs-12-en-28-oic acid (in HT-1 197 cells, pH 7.0, 37°C) [Homo sapiens]; 0.0054 mM for 3beta-hydroxy-27-(E)-feruloyloxyolea-12-en-28-oic acid (in HT-1 197 cells, pH 7.0, 37°C) [Homo sapiens]; 0.0065 mM for 3beta-hydroxy-27-(Z)-feruloyloxyolea-12-en-28-oic acid (in A549 cells, cytotoxic effects in log phase S, pH 7.0, 37°C) [Homo sapiens]; 0.0066 mM for 3beta-hydroxy-27-4-(E)-coumaroyloxyolea-12-en-28-oic acid (in A549 cells, pH 7.0, 37°C) [Homo sapiens]; 0.0067 mM for 3beta-hydroxy-27-(Z)-feruloyloxyurs-12-en-28-oic acid (in HT-1 197 cells, pH 7.0, 37°C) [Homo sapiens]; 0.0072 mM for 3beta-hydroxy-27-4-(Z)-coumaroyloxyurs-12-en-28-oic acid (in HT-1 197 cells, pH 7.0, 37°C) [Homo sapiens]; 0.0076 mM for 3beta-hydroxy-27-4-(Z)-coumaroyloxyurs-12-en-28-oic acid (in A549 cells, pH 7.0, 37°C) [Homo sapiens]; 0.0091 mM for 3beta-hydroxy-27-(E)-feruloyloxyurs-12-en-28-oic acid (in HT-1 197 cells, pH 7.0, 37°C) [Homo sapiens]; 0.0091 mM for 3beta-hydroxy-27-(E)-feruloyloxyurs-12-en-28-oic acid (in MCF7 cells, pH 7.0, 37°C) [Homo sapiens]; 0.0095 mM for 3beta-hydroxy-27-4-(E)-coumaroyloxyurs-12-en-28-oic acid (pH 7.0, 37°C) [Homo sapiens]; 0.01 mM for 3beta-hydroxy-27-(E)-feruloyloxyurs-12-en-28-oic acid (in A549 cells, pH 7.0, 37°C) [Homo sapiens]; 0.0101 mM for adriamycin (in CCD-18Co cells, pH 7.0, 37°C) [Homo sapiens]; 0.0143 mM for 3beta-hydroxy-27-(E)-feruloyloxyurs-12-en-28-oic acid (pH 7.0, 37°C) [Homo sapiens]; 0.0174 mM for 3beta-hydroxy-27-4-(Z)-coumaroyloxyolea-12-en-28-oic acid (in P388 cells, pH 7.0, 37°C) [Mus musculus]; 0.0175 mM for 3beta-hydroxy-27-(Z)-feruloyloxyolea-12-en-28-oic acid (in P388 cells, pH 7.0, 37°C) [Mus musculus]; 0.0182 mM for 3beta-hydroxy-27-(E)-feruloyloxyolea-12-en-28-oic acid (in P388 cells, pH 7.0, 37°C) [Mus musculus]; 0.0186 mM for 3beta-hydroxy-27-4-(E)-coumaroyloxyolea-12-en-28-oic acid (in P388 cells, pH 7.0, 37°C) [Mus musculus]; 0.022 mM for 3beta-hydroxy-27-4-(E)-coumaroyloxyolea-12-en-28-oic acid (pH 7.0, 37°C) [Homo sapiens]